tRNA(adenine34) deaminase
KEGG ortholog K11991
Symbol: tadA
EC: 3.5.4.33

## Reactions catalysed
- tRNA adenine + H2O <=> tRNA hypoxanthine + Ammonia (R10223)

## Functional classification
- KEGG Orthology (KO) > Brite Hierarchies > Protein families: genetic information processing > Transfer RNA biogenesis
- Enzymes > 3. Hydrolases > 3.5  Acting on carbon-nitrogen bonds, other than peptide bonds > 3.5.4  In cyclic amidines > 3.5.4.33  tRNA(adenine34) deaminase
- Transfer RNA biogenesis > Prokaryotic type > tRNA modification factors > Deaminases

## Genes in model organisms
- Arabidopsis thaliana (thale cress): TADA
- Escherichia coli K-12 MG1655: tadA
- Bacillus subtilis subsp. subtilis 168: tadA
- Oryza sativa japonica (Japanese rice): 4341078
- Mycobacterium tuberculosis H37Rv: Rv3752c
- Pseudomonas aeruginosa PAO1: PA3767
- Synechocystis sp. PCC 6803: sll1631

## Cross-references
- COG: COG0590
- GO: 0052717

## References
- Wolf J et al. tadA, an essential tRNA-specific adenosine deaminase from Escherichia coli. EMBO J 21:3841-51 (2002) PMID:12110595
